Reaction: O-Demethyl-N-demethyl-staurosporine <=> 3'-Demethylstaurosporine
KEGG reaction R11129

Equation
O-Demethyl-N-demethyl-staurosporine <=> 3'-Demethylstaurosporine

Compounds
- 3'-Demethylstaurosporine (C07349, C27H24N4O3)
- O-Demethyl-N-demethyl-staurosporine (C21128, C26H22N4O3)

Substrate-product pairs
- 3'-Demethylstaurosporine / O-Demethyl-N-demethyl-staurosporine (RC02262)

Pathways
- Staurosporine biosynthesis (map00404)
- Metabolic pathways (map01100)
- Biosynthesis of secondary metabolites (map01110)

Modules
- Staurosporine biosynthesis, tryptophan => staurosporine (M00805)

Orthologs
- N-methyltransferase StaMA (staMA, K20081)

Comment
- methyltransferase
- unclear reaction
